zeaxanthin biosynthesis

Organism: Arabidopsis thaliana
Source: AraCyc PMN 17

Reactions in order:
1. β-carotene + dioxygen + 2 reduced ferredoxin [iron-sulfur] cluster + 2 H+ => β-cryptoxanthin + H2O + 2 oxidized ferredoxin [iron-sulfur] cluster (EC 1.14.99.-; RXN-8025)
   enzyme: β-ring hydroxylase, encoded by β-OHase 1 (AT4G25700)
   enzyme: β-ring hydroxylase, encoded by β-OHase 2 (AT5G52570); evidence: PMID 12782726, 11587509. Note: A second Arabidopsis thaliana β-hydroxylase shares 70% identity with the β-ring hydroxylase previously identified [PMID 11587509]. The gene was isolated and expressed in recombinant E. coli strains engineered to accumulate β- or ε-carotenes: in a β-carotene-accumulating background, the β-hydroxylase 2 cDNA produced 90% zeaxanthin and 6% of β-cryptoxanthin intermediate; in an ε-carotene-accumulating background (δ-carotene), the cDNA produced only small amounts (<6%) of the hydroxylated product: ε,ψ-carotene-3-ol [PMID 11587509]. The enzyme was not tested for its ability to hydroxylase α-carotene, but it is hypothesized that it can perform this activity [PMID 12782726]. Moreover, mutants deficient in the production of this enzyme were isolated and shown to be defective in the production of β-ring hydroxylated carotenoids. The mere depletion of one gene does not suffice to abolish the activity as a degree of genetic redundancy was observed for this activity [PMID 12782726].
2. β-cryptoxanthin + dioxygen + 2 reduced ferredoxin [iron-sulfur] cluster + 2 H+ => zeaxanthin + H2O + 2 oxidized ferredoxin [iron-sulfur] cluster (EC 1.14.99.-; RXN-8026)
   enzyme: β-ring hydroxylase, encoded by β-OHase 1 (AT4G25700)
   enzyme: β-ring hydroxylase, encoded by β-OHase 2 (AT5G52570); evidence: PMID 12782726, 11587509. Note: A second Arabidopsis thaliana β-hydroxylase shares 70% identity with the β-ring hydroxylase previously identified [PMID 11587509]. The gene was isolated and expressed in recombinant E. coli strains engineered to accumulate β- or ε-carotenes: in a β-carotene-accumulating background, the β-hydroxylase 2 cDNA produced 90% zeaxanthin and 6% of β-cryptoxanthin intermediate; in an ε-carotene-accumulating background (δ-carotene), the cDNA produced only small amounts (<6%) of the hydroxylated product: ε,ψ-carotene-3-ol [PMID 11587509]. The enzyme was not tested for its ability to hydroxylase α-carotene, but it is hypothesized that it can perform this activity [PMID 12782726]. Moreover, mutants deficient in the production of this enzyme were isolated and shown to be defective in the production of β-ring hydroxylated carotenoids. The mere depletion of one gene does not suffice to abolish the activity as a degree of genetic redundancy was observed for this activity [PMID 12782726].

Genes (2): BETA-OHASE 1, BETA-OHASE 2

Identifier: PWY-5944
Pathway class: C40 Carotenoid Biosynthesis
Part of: superpathway of carotenoid biosynthesis in plants
Linked pathways: β-carotene -> β-carotene biosynthesis
References: PMID 12782726, 11587509, 15012246, 20582313

Summary:
Supporting evidence for this pathway in Arabidopsis thaliana col: This pathway is on the list of Common Viridiplantae Pathways (CVP) generated for the COMET project, which includes pathways that are thought to be present in all or most Viridiplantae species including algae. All UPP pathways are automatically imported into databases regardless of Pathologic predictions. Summary from MetaCyc: General Background Carotenoids are isoprenoid pigments in the yellow to red color range. They have conjugated double bond chains of varying length with varying substituents, which determines their light absorption spectrum. They are produced by photosynthetic organisms and some non-photosynthetic fungi and bacteria. Animals, including humans, cannot synthesize carotenoids, although they are an essential source of retinoids and vitamin A. Carotenoids have diverse functions that include participation in photosynthetic light-harvesting complexes, serving as antioxidants, virulence factors, and modulation of membrane function. In photosynthetic organisms carotenoids provide protection against photooxidative stress through energy-dissipation of excess light absorbed by the antenna pigments as well as light-harvest. The prominent lutein, as well as zeaxanthin, are involved in the reduction of cataract and macular degeneration; others are exploited as coloring agents in flowers and fruits to attract pollinators (and in industry as food colorant) and agents of seed dispersal. Carotenoids serve as precursors for the plant growth hormone abscisic acid and vitamin A (for a succinct review of the applications of carotenoids, see [PMID 15012246]). In addition, they may be cleaved to apocarotenoids, whose functions include serving as a cofactor for light-sensing proteins, acting as hormones, or acting as antifungals. Carotenoids have been the subject of metabolic pathway engineering studies because microbial carotenoid production is environmentally preferable to chemical synthesis. Over 700 carotenoids have been identified. The two main structural classes of carotenoids are the carotenes and the xanthophylls, which are composed of hydrocarbons and oxygenated hydrocarbons, respectively. Most carotenoids have a C40 chain length derived from the symmetric precursor 15-cis-phytoene (see pathway neurosporene biosynthesis). 15-cis-phytoene is derived from geranylgeranyl pyrophosphate, which is in turn derived from (2E,6E)-farnesyl pyrophosphate and isopentenyl pyrophosphate (see pathway geranylgeranyl pyrophosphate biosynthesis). Larger, C50 carotenoids also occur in nature and appear to be derived from the addition of two isoprene units to a C40 carotenoid. Biosynthetic intermediates and novel bacterial genes involved in C50 carotenoid biosynthesis have been identified and biosynthetic pathways postulated in only a few organisms (as in [PMID 11511870, 11432736, 17008032, 20802040, 25712483]). Smaller, C30 carotenoids have also been found in plants and microorganisms. In microorganisms they appear to be synthesized by a distinct C30 pathway, whereas in plants they appear to result from cleavage of C40 carotenoids. 4,4'-diaponeurosporene is a bacterial C30 carotenoid derived from (2E,6E)-farnesyl pyrophosphate. It is an intermediate in the biosynthesis of the secondary metabolite staphyloxanthin in Staphylococcus aureus (see pathway staphyloxanthin biosynthesis). 4,4'-diaponeurosporene has also been identified in a few other bacteria [PMID 20303609, 9297464]. Genes encoding the enzymes of carotenoid biosynthesis have been cloned from many plants, cyanobacteria and other microorganisms ([PMID 20582313, 11511870, 18535920, 17257797, 17912511, 12730708]. Extensive comparative genomics analysis of microbial carotenoid biosynthetic proteins has shown new phylogenetic and evolutionary patterns of these pigments that had not been found in previous, more limited, analyses [PMID 20582313]. About This Pathway Carotenes are oxygenated in various ways (hydroxylation, epoxydation, de-epoxidation) to form xanthophylls, which comprise most of the carotenoid pigments in the thylakoid membranes. Hydroxylations play an important role in the oxygenation of carotenes and are catalyzed by hydroxylases acting specifically onto β or ε rings. zeaxanthin is one of the most common carotenoid alcohols found in nature. It is the pigment that gives corn, saffron, and many other plants their characteristic color. Zeaxanthin breaks down to form picrocrocin and safranal, which are responsible for the taste and aroma of saffron. Mono- and di-glucosylated forms of zeaxanthin are found in some strains of Pantoea, namely Pantoea agglomerans and Pantoea ananatis [PMID 1946693, 2254247].
